# Methylone
KEGG compound C20126
Also called: 2-(Methylamino)-1-(1,3-benzodioxol-5-yl)-1-propanone

Properties
Formula: C11H13NO3
Exact mass: 207.0895
Mol weight: 207.23

Classification
Narcotics and psychotropics in Japan [br08308.html] > Narcotics by Cabinet Order Article 1 (163 substances)

Cross-references
CAS: 186028-79-5
PubChem: 135626586
ChEBI: 182618
